Fatty acid (Iso-C17:1) (cpd15601) in ModelSEED biochemistry

formula C17H31O2, charge -1, mass 267.0

BiGG fa9

Formed in:
- 11 NADPH + 16 H+ + 6 Malonyl-CoA + Isovaleryl-CoA <=> 5 H2O + 11 NADP + 7 CoA + 6 CO2 + Fatty acid (Iso-C17:1) (rxn10038)
Consumed in:
- ATP + CoA + Fatty acid (Iso-C17:1) <=> PPi + AMP + Iso-C17:1 CoA (rxn10021, EC 6.2.1.3)